microRNA: hsa-miR-1185-5p
Species: Homo sapiens
Database: miRTarBase
Content: experimentally tested microRNA to target interactions; genes are those of the organism named

Weak evidence from HITS-CLIP, PMID 23313552 (4):
- SSR2 (signal sequence receptor subunit 2)
- DENR (density regulated re-initiation and release factor)
- GET4 (guided entry of tail-anchored proteins factor 4)
- TPM1 (tropomyosin 1)

Weak evidence from HITS-CLIP, PMID 23824327 (3):
PHETA2, PLEKHA6, KCNMB4

Weak evidence from HITS-CLIP, PMID 24374217 (6):
- CAPN7 (calpain 7)
- LUZP6 (leucine zipper protein 6)
- MTPN (myotrophin)
- PRELID3B (PRELI domain containing 3B)
- NCOA2 (nuclear receptor coactivator 2)
- SORT1 (sortilin 1)

Weak evidence from HITS-CLIP, PMID 27418678 (1):
- ADAM12 (ADAM metallopeptidase domain 12)

Weak evidence from PAR-CLIP, HITS-CLIP, PMID 21572407 (1):
- MIS18BP1 (MIS18 binding protein 1)

Weak evidence from PAR-CLIP, PMID 20371350 (5):
- CALU (calumenin)
- MKI67 (marker of proliferation Ki-67)
- PPP2R2A (protein phosphatase 2 regulatory subunit Balpha)
- ZNF322P1 (zinc finger protein 322 pseudogene 1)
- ZNF460 (zinc finger protein 460)

Weak evidence from PAR-CLIP, PMID 21572407 (2):
- C8orf33 (chromosome 8 open reading frame 33)
- HSPA4L (heat shock protein family A (Hsp70) member 4 like)

Weak evidence from PAR-CLIP, PMID 22012620 (7):
- POU2F1 (POU class 2 homeobox 1)
- CYGB (cytoglobin)
- GPR180 (G protein-coupled receptor 180)
- PNN (pinin, desmosome associated protein)
- FSIP2 (fibrous sheath interacting protein 2)
- CSNK2A1 (casein kinase 2 alpha 1)
- MED13 (mediator complex subunit 13)

Weak evidence from PAR-CLIP, PMID 22100165 (5):
AIRIM ATP5F1C KDM6A SLCO4C1 SYNCRIP

Weak evidence from PAR-CLIP, PMID 22291592 (2):
PPP1R1C, SLC23A1

Weak evidence from PAR-CLIP, PMID 23446348 (3):
- CDKN1B (cyclin dependent kinase inhibitor 1B)
- ZNF117 (zinc finger protein 117)
- TMED7 (transmembrane p24 trafficking protein 7)

Weak evidence from PAR-CLIP, PMID 23592263 (18):
- ANKRD50 (ankyrin repeat domain 50)
- DDT (D-dopachrome tautomerase)
- DDX3X (DEAD-box helicase 3 X-linked)
- EPHA2 (EPH receptor A2)
- GRAP2 (GRB2 related adaptor protein 2)
- GRIN2A (glutamate ionotropic receptor NMDA type subunit 2A)
- HAPSTR1 (HUWE1 associated protein modifying stress responses)
- MAT2A (methionine adenosyltransferase 2A)
- NUCB2 (nucleobindin 2)
- PDPR (pyruvate dehydrogenase phosphatase regulatory subunit)
- PIN1 (peptidylprolyl cis/trans isomerase, NIMA-interacting 1)
- STC2 (stanniocalcin 2)
- TMOD3 (tropomodulin 3)
- TOR1B (torsin family 1 member B)
- TSG101 (tumor susceptibility 101)
- TWIST1 (twist family bHLH transcription factor 1)
- TXLNA (taxilin alpha)
- ZNF426 (zinc finger protein 426)

Weak evidence from PAR-CLIP, PMID 24398324 (1):
DNAJB9

Weak evidence from PAR-CLIP, PMID 26701625 (9):
BLTP2 HIC2 KLHL36 NTSR1 PIP4K2C POTEG POTEM UBL5 ZSCAN25

Weak evidence from PAR-CLIP, PMID 27292025 (3):
- GAPVD1 (GTPase activating protein and VPS9 domains 1)
- IFITM3 (interferon induced transmembrane protein 3)
- MRAS (muscle RAS oncogene homolog)
